Candidate Homo sapiens genes, from OCR of the figure and alias matching: DHODH, CAD, GART, AIR, UMPS, OMP, PAICS, ADSL, ATIC, GMPS

Caption: De novo nucleotide synthesis pathways. (A) De novo pyrimidine synthesis pathway produces UMP via six steps catalyzed by three enzymes and is further processed to UTP, CTP, or dTMP. (B) De novo purine synthesis pathway produces IMP via ten steps catalyzed by six enzymes. IMP is further processed to AMP or GMP through two more steps. (C) Purine salvage synthesis utilizes adenine (Ade), hypoxanthine (Hx), or guanine (Gua) to generate phosphorylated nucleotides in a single step. Enzymes noted in pink while small molecules are in black.
Paper: Targeting Future Pandemics, a Case for De Novo Purine Synthesis and Basic Research. Randall C. Mazzarino. Front Immunol. 2021;12:694300. PMC8226072, F1
Pathway figure: Targeting Future Pandemics, a Case for De Novo Purine Synthesis and Basic Research
